Phosphoribosylformylglycinamidine cyclo-ligase (gene PURM, UniProt C4Z478, HMDBP13448); also called AIR synthase, AIRS, Phosphoribosyl-aminoimidazole synthetase

Organism: Lachnospira eligens ATCC 27750
EC: 6.3.3.1
Domains: AIRS (PF00586), AIRS_C (PF02769)

Associated metabolites
Acetamidine

Pathways
Biosynthesis of secondary metabolites (map01110); IMP biosynthesis via de novo pathway; Purine metabolism (map00230)

Gene Ontology
Biological process: 'de novo' IMP biosynthetic process
Cellular component: cytoplasm
Molecular function: ATP binding; phosphoribosylformylglycinamidine cyclo-ligase activity

References
PMID 19321416